Terpenoid backbone biosynthesis in an unnamed organism
Subsystem of hp26695 (BioModels MODEL2404260001), a genome-scale metabolic model of an unnamed organism. It holds 12 reactions and 9 genes.
The model assigns no subsystems; reactions are grouped by the KEGG pathway of their KEGG reaction, so a group may be only a fragment of its pathway.

1. Acetyl-CoA C-acetyltransferase, EC 2.3.1.9
   2 Acetyl-CoA <=> Acetoacetyl-CoA + CoA  (cytosol)
   Genes: HP0690
   KEGG R00238

2. 1-hydroxy-2-methyl-2-(E)-butenyl 4-diphosphate reductase (dmpp), EC 1.17.1.2
   1-hydroxy-2-methyl-2-(E)-butenyl 4-diphosphate + H+ + NADH => Dimethylallyl diphosphate + H2O + NAD+  (cytosol)
   Genes: ispH [HP0400]
   KEGG R08210

3. Dimethylallyltranstransferase, EC 2.5.1.1
   Dimethylallyl diphosphate [cytosol] + Isopentenyl diphosphate [cytosol] => Geranyl diphosphate [cytosol] + Diphosphate [cytosol] + H+ [extracellular space]
   Genes: HP0929
   KEGG R01658

4. Geranyltranstransferase, EC 2.5.1.10
   Geranyl diphosphate + Isopentenyl diphosphate => Farnesyl diphosphate + Diphosphate + H+  (cytosol)
   Genes: HP0929
   KEGG R02003

5. Octaprenyl pyrophosphate synthase, EC 2.5.1.90
   Farnesyl diphosphate + 5 Isopentenyl diphosphate => All-trans-Octaprenyl diphosphate + 5 Diphosphate + 6 H+  (cytosol)
   Genes: HP0240
   KEGG R09248

6. Undecaprenyl diphosphate synthase, EC 2.5.1.31
   Farnesyl diphosphate + 8 Isopentenyl diphosphate => 8 Diphosphate + 8 H+ + Undecaprenyl diphosphate  (cytosol)
   Genes: uppS [HP1221]
   KEGG R06447

7. 1-deoxy-D-xylulose 5-phosphate synthase, EC 2.2.1.7
   Glyceraldehyde 3-phosphate + H+ + Pyruvate => CO2 + 1-deoxy-D-xylulose 5-phosphate  (cytosol)
   Genes: dxs [HP0354]
   KEGG R05636

8. 1-deoxy-D-xylulose reductoisomerase, EC 1.1.1.267
   1-deoxy-D-xylulose 5-phosphate + H+ + NADPH => 2-C-methyl-D-erythritol 4-phosphate + NADP+  (cytosol)
   Genes: dxr [HP0216]
   KEGG R05688

9. 2-C-methyl-D-erythritol 4-phosphate cytidylyltransferase, EC 2.7.7.60
   2-C-methyl-D-erythritol 4-phosphate + CTP C9H12N3O14P3 => 4-(cytidine 5'-diphospho)-2-C-methyl-D-erythritol + Diphosphate  (cytosol)
   Genes: ispDF [HP1020]
   KEGG R05633

10. 4-(cytidine 5'-diphospho)-2-C-methyl-D-erythritol kinase, EC 2.7.1.148
   4-(cytidine 5'-diphospho)-2-C-methyl-D-erythritol + ATP C10H12N5O13P3 => 2-phospho-4-(cytidine 5'-diphospho)-2-C-methyl-D-erythritol + ADP C10H12N5O10P2 + H+  (cytosol)
   Genes: ispE [HP1443]
   KEGG R05634

11. 2-C-methyl-D-erythritol 2,4-cyclodiphosphate synthase, EC 4.6.1.12
   2-phospho-4-(cytidine 5'-diphospho)-2-C-methyl-D-erythritol => 2-C-methyl-D-erythritol 2,4-cyclodiphosphate + CMP  (cytosol)
   Genes: ispDF [HP1020]
   KEGG R05637

12. 1-hydroxy-2-methyl-2-(E)-butenyl 4-diphosphate reductase (ipdp), EC 1.17.1.2
   1-hydroxy-2-methyl-2-(E)-butenyl 4-diphosphate + H+ + NADH => H2O + Isopentenyl diphosphate + NAD+  (cytosol)
   Genes: ispH [HP0400]
   KEGG R08209